Reaction: 5-aminolevulinate (MNXM405) [side 1] = 5-aminolevulinate (MNXM405) [side 2]
Mass and charge balanced. Transport between compartments.

The same reaction in each source database:
- BiGG: 5-Amino-4-oxopentanoate [chloroplast] = 5-Amino-4-oxopentanoate [cytosol]
- BiGG: 5-Amino-4-oxopentanoate [mitochondrion] = 5-Amino-4-oxopentanoate [cytosol]
- BiGG: 5-Amino-4-oxopentanoate [model boundary] = 5-Amino-4-oxopentanoate [extracellular]
- Rhea: 5-aminolevulinate(in) = 5-aminolevulinate(out)
- ModelSEED: 5-Aminolevulinate [inside] = 5-Aminolevulinate [outside]
- VMH: 5-Amino-4-oxopentanoate [cytosol] => 5-Amino-4-oxopentanoate [mitochondrion]

Names: 5-Aminolevulinate apicoplast transport; 5 Aminolevulinate mitochondrial transport; 5 Amino 4 oxopentanoate exchange; 5-Aminolevulinate mitochondrial transport; 5-Amino-4-oxopentanoate transport; 5-Aminolevulinate transport; 5AOPtm

Source identifiers: BiGG 5AOPtc, BiGG 5AOPtm, BiGG EX_5aop_e, Rhea 64816, ModelSEED rxn09790, VMH 5AOPtm
MetaNetX MNXR95062
